MNXR151813: Sepiapterin aminohydrolase

Reaction: L-sepiapterin + H(+) + H2O = NH4(+) + xanthopterin-B2
Mass and charge balanced.
EC numbers: 3.5.4.24 (sepiapterin deaminase)

The same reaction in each source database:
- MetaCyc SEPIAPTERIN-DEAMINASE-RXN: sepiapterin + H2O + H+ => xanthopterin-B2 + ammonium
- ModelSEED rxn02131 (Sepiapterin aminohydrolase; R02974; sepiapterin aminohydrolase; sepiapterin deaminase): H2O + H+ + Sepiapterin = NH3 + Xanthopterin-B2
- ModelSEED rxn46626: H2O + H+ + Sepiapterin = Xanthopterin-B2 + NH4+
